# Hereditary hyperferritinaemia-cataract syndrome
KEGG disease H02204
Also called: Bonneau-Beaumont syndrome
Category: Nervous system disease

Hereditary hyperferritinaemia-cataract syndrome (HHCS) is an autosomal dominant disease characterized by hyperferritinemia without iron overload and early-onset bilateral cataract induced by L-ferritin accumulation in the lens. HHCS is caused by mutations in the iron responsive element (IRE) of the L-ferritin gene.

## Genes
FTL (ferritin light chain)

## Pathways
Ferroptosis (hsa04216)
Mineral absorption (hsa04978)

## Classification
Human diseases in ICD-11 classification > 09 Diseases of the visual system > Disorders of the eyeball anterior segment > Disorders of lens > 9B10  Cataract

## Cross-references
ICD-11: 9B10.2Y
MeSH: C538137
OMIM: 600886

## References
Girelli D et al. Clinical, biochemical and molecular findings in a series of families with hereditary hyperferritinaemia-cataract syndrome. Br J Haematol 115:334-40 (2001) doi:10.1046/j.1365-2141.2001.03116.x
Giansily-Blaizot M et al. Homozygous mutation of the 5'UTR region of the L-Ferritin gene in the hereditary hyperferritinemia cataract syndrome and its impact on the phenotype. Haematologica 98:e42-3 (2013) doi:10.3324/haematol.2012.077198
